Glycodeoxycholic Acid (part 8 of 10)
Homo sapiens, Comparative Toxicogenomics Database, MeSH D006002

- [6-hydroxy-5-((p- sulfophenyl)azo)-2-naphthalenesulfonic acid disodium salt co-treated with Glycochenodeoxycholic Acid co-treated with Deoxycholic Acid co-treated with Chenodeoxycholic Acid co-treated with Glycodeoxycholic Acid co-treated with Glycocholic Acid] results in increased expression of OLMALINC mRNA (PMID 34589561)
- [Glycochenodeoxycholic Acid co-treated with Deoxycholic Acid co-treated with Chenodeoxycholic Acid co-treated with Glycodeoxycholic Acid co-treated with Glycocholic Acid] results in decreased expression of OTC mRNA (PMID 34589561)
- [Tartrazine co-treated with Glycochenodeoxycholic Acid co-treated with Deoxycholic Acid co-treated with Chenodeoxycholic Acid co-treated with Glycodeoxycholic Acid co-treated with Glycocholic Acid] results in decreased expression of OTC mRNA (PMID 34589561)
- [Triclosan co-treated with Glycochenodeoxycholic Acid co-treated with Deoxycholic Acid co-treated with Chenodeoxycholic Acid co-treated with Glycodeoxycholic Acid co-treated with Glycocholic Acid] results in decreased expression of OTC mRNA (PMID 34589561)
- [Glycochenodeoxycholic Acid co-treated with Deoxycholic Acid co-treated with Chenodeoxycholic Acid co-treated with Glycodeoxycholic Acid co-treated with Glycocholic Acid] results in increased expression of PAGE4 mRNA (PMID 34589561)
- [Glycochenodeoxycholic Acid co-treated with Deoxycholic Acid co-treated with Chenodeoxycholic Acid co-treated with Glycodeoxycholic Acid co-treated with Glycocholic Acid co-treated with 6-hydroxy-5-((p- sulfophenyl)azo)-2-naphthalenesulfonic acid disodium salt] results in increased expression of PAH mRNA (PMID 33819548)
- [Glycochenodeoxycholic Acid co-treated with Deoxycholic Acid co-treated with Chenodeoxycholic Acid co-treated with Glycodeoxycholic Acid co-treated with Glycocholic Acid co-treated with Acetaminophen] results in decreased expression of PAH mRNA (PMID 33819548)
- [Glycochenodeoxycholic Acid co-treated with Deoxycholic Acid co-treated with Chenodeoxycholic Acid co-treated with Glycodeoxycholic Acid co-treated with Glycocholic Acid co-treated with Atazanavir Sulfate] results in decreased expression of PAH mRNA (PMID 33819548)
- [Glycochenodeoxycholic Acid co-treated with Deoxycholic Acid co-treated with Chenodeoxycholic Acid co-treated with Glycodeoxycholic Acid co-treated with Glycocholic Acid co-treated with Cyclosporine] results in decreased expression of PAH mRNA (PMID 33819548)
- [Glycochenodeoxycholic Acid co-treated with Deoxycholic Acid co-treated with Chenodeoxycholic Acid co-treated with Glycodeoxycholic Acid co-treated with Glycocholic Acid co-treated with nefazodone] results in decreased expression of PAH mRNA (PMID 33819548)
- [Glycochenodeoxycholic Acid co-treated with Deoxycholic Acid co-treated with Chenodeoxycholic Acid co-treated with Glycodeoxycholic Acid co-treated with Glycocholic Acid co-treated with Tartrazine] results in decreased expression of PAH mRNA (PMID 33819548)
- [Glycochenodeoxycholic Acid co-treated with Deoxycholic Acid co-treated with Chenodeoxycholic Acid co-treated with Glycodeoxycholic Acid co-treated with Glycocholic Acid] results in decreased expression of PAH mRNA (PMID 33819548)
- [Glycochenodeoxycholic Acid co-treated with Deoxycholic Acid co-treated with Chenodeoxycholic Acid co-treated with Glycodeoxycholic Acid co-treated with Glycocholic Acid] results in increased expression of PALMD mRNA (PMID 34589561)
- [Glycochenodeoxycholic Acid co-treated with Deoxycholic Acid co-treated with Chenodeoxycholic Acid co-treated with Glycodeoxycholic Acid co-treated with Glycocholic Acid] results in decreased expression of PCK1 mRNA (PMID 34589561)
- [Triclosan co-treated with Glycochenodeoxycholic Acid co-treated with Deoxycholic Acid co-treated with Chenodeoxycholic Acid co-treated with Glycodeoxycholic Acid co-treated with Glycocholic Acid] results in decreased expression of PCK1 mRNA (PMID 34589561)
- [Glycochenodeoxycholic Acid co-treated with Deoxycholic Acid co-treated with Chenodeoxycholic Acid co-treated with Glycodeoxycholic Acid co-treated with Glycocholic Acid] results in increased expression of PDE7B mRNA (PMID 34589561)
- [6-hydroxy-5-((p- sulfophenyl)azo)-2-naphthalenesulfonic acid disodium salt co-treated with Glycochenodeoxycholic Acid co-treated with Deoxycholic Acid co-treated with Chenodeoxycholic Acid co-treated with Glycodeoxycholic Acid co-treated with Glycocholic Acid] results in increased expression of PEG10 mRNA (PMID 34589561)
- [Glycochenodeoxycholic Acid co-treated with Deoxycholic Acid co-treated with Chenodeoxycholic Acid co-treated with Glycodeoxycholic Acid co-treated with Glycocholic Acid] results in increased expression of PEG10 mRNA (PMID 34589561)
- [Glycochenodeoxycholic Acid co-treated with Deoxycholic Acid co-treated with Chenodeoxycholic Acid co-treated with Glycodeoxycholic Acid co-treated with Glycocholic Acid] results in decreased expression of PGLYRP2 mRNA (PMID 34589561)
- [Triclosan co-treated with Glycochenodeoxycholic Acid co-treated with Deoxycholic Acid co-treated with Chenodeoxycholic Acid co-treated with Glycodeoxycholic Acid co-treated with Glycocholic Acid] results in decreased expression of PGLYRP2 mRNA (PMID 34589561)
- [Tartrazine co-treated with Glycochenodeoxycholic Acid co-treated with Deoxycholic Acid co-treated with Chenodeoxycholic Acid co-treated with Glycodeoxycholic Acid co-treated with Glycocholic Acid] results in increased expression of PI3 mRNA (PMID 34589561)
- [Glycochenodeoxycholic Acid co-treated with Deoxycholic Acid co-treated with Chenodeoxycholic Acid co-treated with Glycodeoxycholic Acid co-treated with Glycocholic Acid co-treated with 6-hydroxy-5-((p- sulfophenyl)azo)-2-naphthalenesulfonic acid disodium salt] results in increased expression of PIK3C2A mRNA (PMID 33819548)
- [Glycochenodeoxycholic Acid co-treated with Deoxycholic Acid co-treated with Chenodeoxycholic Acid co-treated with Glycodeoxycholic Acid co-treated with Glycocholic Acid co-treated with Acetaminophen] results in increased expression of PIK3C2A mRNA (PMID 33819548)
- [Glycochenodeoxycholic Acid co-treated with Deoxycholic Acid co-treated with Chenodeoxycholic Acid co-treated with Glycodeoxycholic Acid co-treated with Glycocholic Acid co-treated with Tartrazine] results in increased expression of PIK3C2A mRNA (PMID 33819548)
- [Glycochenodeoxycholic Acid co-treated with Deoxycholic Acid co-treated with Chenodeoxycholic Acid co-treated with Glycodeoxycholic Acid co-treated with Glycocholic Acid co-treated with Triclosan] results in decreased expression of PIK3C2A mRNA (PMID 33819548)
- [Glycochenodeoxycholic Acid co-treated with Deoxycholic Acid co-treated with Chenodeoxycholic Acid co-treated with Glycodeoxycholic Acid co-treated with Glycocholic Acid] results in increased expression of PIK3C2A mRNA (PMID 33819548)
- [Cyclosporine co-treated with Glycochenodeoxycholic Acid co-treated with Deoxycholic Acid co-treated with Chenodeoxycholic Acid co-treated with Glycodeoxycholic Acid co-treated with Glycocholic Acid] results in decreased expression of PIK3C2B mRNA (PMID 32152650)
- [nefazodone co-treated with Glycochenodeoxycholic Acid co-treated with Deoxycholic Acid co-treated with Chenodeoxycholic Acid co-treated with Glycodeoxycholic Acid co-treated with Glycocholic Acid] results in decreased expression of PIK3C2B mRNA (PMID 32152650)
- [Atazanavir Sulfate co-treated with Glycochenodeoxycholic Acid co-treated with Deoxycholic Acid co-treated with Chenodeoxycholic Acid co-treated with Glycodeoxycholic Acid co-treated with Glycocholic Acid] results in decreased expression of PIK3C2G mRNA (PMID 32152650)
- [Cyclosporine co-treated with Glycochenodeoxycholic Acid co-treated with Deoxycholic Acid co-treated with Chenodeoxycholic Acid co-treated with Glycodeoxycholic Acid co-treated with Glycocholic Acid] results in decreased expression of PIK3C2G mRNA (PMID 32152650)
- [Glycochenodeoxycholic Acid co-treated with Deoxycholic Acid co-treated with Chenodeoxycholic Acid co-treated with Glycodeoxycholic Acid co-treated with Glycocholic Acid co-treated with Acetaminophen] results in decreased expression of PIK3C2G mRNA (PMID 33819548)
- [Glycochenodeoxycholic Acid co-treated with Deoxycholic Acid co-treated with Chenodeoxycholic Acid co-treated with Glycodeoxycholic Acid co-treated with Glycocholic Acid co-treated with Tartrazine] results in decreased expression of PIK3C2G mRNA (PMID 33819548)
- [Glycochenodeoxycholic Acid co-treated with Deoxycholic Acid co-treated with Chenodeoxycholic Acid co-treated with Glycodeoxycholic Acid co-treated with Glycocholic Acid co-treated with Triclosan] results in decreased expression of PIK3C2G mRNA (PMID 33819548)
- [Glycochenodeoxycholic Acid co-treated with Deoxycholic Acid co-treated with Chenodeoxycholic Acid co-treated with Glycodeoxycholic Acid co-treated with Glycocholic Acid] results in decreased expression of PIK3C2G mRNA (PMID 33819548)
- [nefazodone co-treated with Glycochenodeoxycholic Acid co-treated with Deoxycholic Acid co-treated with Chenodeoxycholic Acid co-treated with Glycodeoxycholic Acid co-treated with Glycocholic Acid] results in decreased expression of PIK3C2G mRNA (PMID 32152650)
- [Cyclosporine co-treated with Glycochenodeoxycholic Acid co-treated with Deoxycholic Acid co-treated with Chenodeoxycholic Acid co-treated with Glycodeoxycholic Acid co-treated with Glycocholic Acid] results in decreased expression of PIK3C3 mRNA (PMID 32152650)
- [nefazodone co-treated with Glycochenodeoxycholic Acid co-treated with Deoxycholic Acid co-treated with Chenodeoxycholic Acid co-treated with Glycodeoxycholic Acid co-treated with Glycocholic Acid] results in decreased expression of PIK3C3 mRNA (PMID 32152650)
- [Atazanavir Sulfate co-treated with Glycochenodeoxycholic Acid co-treated with Deoxycholic Acid co-treated with Chenodeoxycholic Acid co-treated with Glycodeoxycholic Acid co-treated with Glycocholic Acid] results in decreased expression of PIK3R1 mRNA (PMID 32152650)
- [Cyclosporine co-treated with Glycochenodeoxycholic Acid co-treated with Deoxycholic Acid co-treated with Chenodeoxycholic Acid co-treated with Glycodeoxycholic Acid co-treated with Glycocholic Acid] results in decreased expression of PIK3R1 mRNA (PMID 32152650)
- [nefazodone co-treated with Glycochenodeoxycholic Acid co-treated with Deoxycholic Acid co-treated with Chenodeoxycholic Acid co-treated with Glycodeoxycholic Acid co-treated with Glycocholic Acid] results in decreased expression of PIK3R1 mRNA (PMID 32152650)
- [Glycochenodeoxycholic Acid co-treated with Deoxycholic Acid co-treated with Chenodeoxycholic Acid co-treated with Glycodeoxycholic Acid co-treated with Glycocholic Acid co-treated with Acetaminophen] results in increased expression of PIK3R3 mRNA (PMID 33819548)
- [Glycochenodeoxycholic Acid co-treated with Deoxycholic Acid co-treated with Chenodeoxycholic Acid co-treated with Glycodeoxycholic Acid co-treated with Glycocholic Acid co-treated with Tartrazine] results in increased expression of PIK3R3 mRNA (PMID 33819548)
- [Glycochenodeoxycholic Acid co-treated with Deoxycholic Acid co-treated with Chenodeoxycholic Acid co-treated with Glycodeoxycholic Acid co-treated with Glycocholic Acid co-treated with Triclosan] results in increased expression of PIK3R3 mRNA (PMID 33819548)
- [Triclosan co-treated with Glycochenodeoxycholic Acid co-treated with Deoxycholic Acid co-treated with Chenodeoxycholic Acid co-treated with Glycodeoxycholic Acid co-treated with Glycocholic Acid] results in decreased expression of PIPOX mRNA (PMID 34589561)
- [Glycochenodeoxycholic Acid co-treated with Deoxycholic Acid co-treated with Chenodeoxycholic Acid co-treated with Glycodeoxycholic Acid co-treated with Glycocholic Acid] results in decreased expression of PKLR mRNA (PMID 34589561)
- [Triclosan co-treated with Glycochenodeoxycholic Acid co-treated with Deoxycholic Acid co-treated with Chenodeoxycholic Acid co-treated with Glycodeoxycholic Acid co-treated with Glycocholic Acid] results in decreased expression of PKLR mRNA (PMID 34589561)
- [6-hydroxy-5-((p- sulfophenyl)azo)-2-naphthalenesulfonic acid disodium salt co-treated with Glycochenodeoxycholic Acid co-treated with Deoxycholic Acid co-treated with Chenodeoxycholic Acid co-treated with Glycodeoxycholic Acid co-treated with Glycocholic Acid] results in decreased expression of PLAC8 mRNA (PMID 34589561)
- [6-hydroxy-5-((p- sulfophenyl)azo)-2-naphthalenesulfonic acid disodium salt co-treated with Glycochenodeoxycholic Acid co-treated with Deoxycholic Acid co-treated with Chenodeoxycholic Acid co-treated with Glycodeoxycholic Acid co-treated with Glycocholic Acid] results in increased expression of PNLIPRP3 mRNA (PMID 34589561)
- [Tartrazine co-treated with Glycochenodeoxycholic Acid co-treated with Deoxycholic Acid co-treated with Chenodeoxycholic Acid co-treated with Glycodeoxycholic Acid co-treated with Glycocholic Acid] results in increased expression of PNLIPRP3 mRNA (PMID 34589561)
- [Glycochenodeoxycholic Acid co-treated with Deoxycholic Acid co-treated with Chenodeoxycholic Acid co-treated with Glycodeoxycholic Acid co-treated with Glycocholic Acid co-treated with 6-hydroxy-5-((p- sulfophenyl)azo)-2-naphthalenesulfonic acid disodium salt] results in increased expression of PPARA mRNA (PMID 33819548)
- [Glycochenodeoxycholic Acid co-treated with Deoxycholic Acid co-treated with Chenodeoxycholic Acid co-treated with Glycodeoxycholic Acid co-treated with Glycocholic Acid co-treated with Atazanavir Sulfate] results in decreased expression of PPARA mRNA (PMID 33819548)
- [Glycochenodeoxycholic Acid co-treated with Deoxycholic Acid co-treated with Chenodeoxycholic Acid co-treated with Glycodeoxycholic Acid co-treated with Glycocholic Acid co-treated with Cyclosporine] results in decreased expression of PPARA mRNA (PMID 33819548)
- [Glycochenodeoxycholic Acid co-treated with Deoxycholic Acid co-treated with Chenodeoxycholic Acid co-treated with Glycodeoxycholic Acid co-treated with Glycocholic Acid co-treated with nefazodone] results in decreased expression of PPARA mRNA (PMID 33819548)
- [Acetaminophen co-treated with Glycochenodeoxycholic Acid co-treated with Deoxycholic Acid co-treated with Chenodeoxycholic Acid co-treated with Glycodeoxycholic Acid co-treated with Glycocholic Acid] results in increased expression of PPM1L mRNA (PMID 34589561)
- [Glycochenodeoxycholic Acid co-treated with Deoxycholic Acid co-treated with Chenodeoxycholic Acid co-treated with Glycodeoxycholic Acid co-treated with Glycocholic Acid] results in decreased expression of PPP1R1A mRNA (PMID 34589561)
- [Triclosan co-treated with Glycochenodeoxycholic Acid co-treated with Deoxycholic Acid co-treated with Chenodeoxycholic Acid co-treated with Glycodeoxycholic Acid co-treated with Glycocholic Acid] results in decreased expression of PPP1R1A mRNA (PMID 34589561)
- [Glycochenodeoxycholic Acid co-treated with Deoxycholic Acid co-treated with Chenodeoxycholic Acid co-treated with Glycodeoxycholic Acid co-treated with Glycocholic Acid co-treated with Acetaminophen] results in increased expression of PPP1R3C mRNA (PMID 33819548)
- [Glycochenodeoxycholic Acid co-treated with Deoxycholic Acid co-treated with Chenodeoxycholic Acid co-treated with Glycodeoxycholic Acid co-treated with Glycocholic Acid co-treated with Atazanavir Sulfate] results in decreased expression of PPP1R3C mRNA (PMID 33819548)
- [Glycochenodeoxycholic Acid co-treated with Deoxycholic Acid co-treated with Chenodeoxycholic Acid co-treated with Glycodeoxycholic Acid co-treated with Glycocholic Acid co-treated with Cyclosporine] results in decreased expression of PPP1R3C mRNA (PMID 33819548)
- [Glycochenodeoxycholic Acid co-treated with Deoxycholic Acid co-treated with Chenodeoxycholic Acid co-treated with Glycodeoxycholic Acid co-treated with Glycocholic Acid co-treated with nefazodone] results in decreased expression of PPP1R3C mRNA (PMID 33819548)
- [Glycochenodeoxycholic Acid co-treated with Deoxycholic Acid co-treated with Chenodeoxycholic Acid co-treated with Glycodeoxycholic Acid co-treated with Glycocholic Acid co-treated with Tartrazine] results in decreased expression of PPP1R3C mRNA (PMID 33819548)
- [6-hydroxy-5-((p- sulfophenyl)azo)-2-naphthalenesulfonic acid disodium salt co-treated with Glycochenodeoxycholic Acid co-treated with Deoxycholic Acid co-treated with Chenodeoxycholic Acid co-treated with Glycodeoxycholic Acid co-treated with Glycocholic Acid] results in decreased expression of PRKAR2B mRNA (PMID 34589561)
- [Glycochenodeoxycholic Acid co-treated with Deoxycholic Acid co-treated with Chenodeoxycholic Acid co-treated with Glycodeoxycholic Acid co-treated with Glycocholic Acid co-treated with 6-hydroxy-5-((p- sulfophenyl)azo)-2-naphthalenesulfonic acid disodium salt] results in increased expression of PRKD3 mRNA (PMID 33819548)
- [Glycochenodeoxycholic Acid co-treated with Deoxycholic Acid co-treated with Chenodeoxycholic Acid co-treated with Glycodeoxycholic Acid co-treated with Glycocholic Acid co-treated with Acetaminophen] results in increased expression of PRKD3 mRNA (PMID 33819548)
- [Glycochenodeoxycholic Acid co-treated with Deoxycholic Acid co-treated with Chenodeoxycholic Acid co-treated with Glycodeoxycholic Acid co-treated with Glycocholic Acid co-treated with Tartrazine] results in increased expression of PRKD3 mRNA (PMID 33819548)
- [Glycochenodeoxycholic Acid co-treated with Deoxycholic Acid co-treated with Chenodeoxycholic Acid co-treated with Glycodeoxycholic Acid co-treated with Glycocholic Acid co-treated with Triclosan] results in increased expression of PRKD3 mRNA (PMID 33819548)
- [Glycochenodeoxycholic Acid co-treated with Deoxycholic Acid co-treated with Chenodeoxycholic Acid co-treated with Glycodeoxycholic Acid co-treated with Glycocholic Acid] results in increased expression of PTGFR mRNA (PMID 34589561)
- [Tartrazine co-treated with Glycochenodeoxycholic Acid co-treated with Deoxycholic Acid co-treated with Chenodeoxycholic Acid co-treated with Glycodeoxycholic Acid co-treated with Glycocholic Acid] results in increased expression of PTGS2 mRNA (PMID 34589561)
- [Acetaminophen co-treated with Glycochenodeoxycholic Acid co-treated with Deoxycholic Acid co-treated with Chenodeoxycholic Acid co-treated with Glycodeoxycholic Acid co-treated with Glycocholic Acid] results in increased expression of PTX3 mRNA (PMID 34589561)
- [Tartrazine co-treated with Glycochenodeoxycholic Acid co-treated with Deoxycholic Acid co-treated with Chenodeoxycholic Acid co-treated with Glycodeoxycholic Acid co-treated with Glycocholic Acid] results in increased expression of PTX3 mRNA (PMID 34589561)
- [6-hydroxy-5-((p- sulfophenyl)azo)-2-naphthalenesulfonic acid disodium salt co-treated with Glycochenodeoxycholic Acid co-treated with Deoxycholic Acid co-treated with Chenodeoxycholic Acid co-treated with Glycodeoxycholic Acid co-treated with Glycocholic Acid] results in increased expression of QPCT mRNA (PMID 34589561)
- [Acetaminophen co-treated with Glycochenodeoxycholic Acid co-treated with Deoxycholic Acid co-treated with Chenodeoxycholic Acid co-treated with Glycodeoxycholic Acid co-treated with Glycocholic Acid] results in increased expression of QPCT mRNA (PMID 34589561)
- [Atazanavir Sulfate co-treated with Glycochenodeoxycholic Acid co-treated with Deoxycholic Acid co-treated with Chenodeoxycholic Acid co-treated with Glycodeoxycholic Acid co-treated with Glycocholic Acid] results in increased expression of RALA mRNA (PMID 32152650)
- [Cyclosporine co-treated with Glycochenodeoxycholic Acid co-treated with Deoxycholic Acid co-treated with Chenodeoxycholic Acid co-treated with Glycodeoxycholic Acid co-treated with Glycocholic Acid] results in increased expression of RALA mRNA (PMID 32152650)
- [nefazodone co-treated with Glycochenodeoxycholic Acid co-treated with Deoxycholic Acid co-treated with Chenodeoxycholic Acid co-treated with Glycodeoxycholic Acid co-treated with Glycocholic Acid] results in increased expression of RALA mRNA (PMID 32152650)
- [Cyclosporine co-treated with Glycochenodeoxycholic Acid co-treated with Deoxycholic Acid co-treated with Chenodeoxycholic Acid co-treated with Glycodeoxycholic Acid co-treated with Glycocholic Acid] results in decreased expression of RAP1A mRNA (PMID 32152650)
- [nefazodone co-treated with Glycochenodeoxycholic Acid co-treated with Deoxycholic Acid co-treated with Chenodeoxycholic Acid co-treated with Glycodeoxycholic Acid co-treated with Glycocholic Acid] results in decreased expression of RAP1A mRNA (PMID 32152650)
- [Glycochenodeoxycholic Acid co-treated with Deoxycholic Acid co-treated with Chenodeoxycholic Acid co-treated with Glycodeoxycholic Acid co-treated with Glycocholic Acid co-treated with 6-hydroxy-5-((p- sulfophenyl)azo)-2-naphthalenesulfonic acid disodium salt] results in increased expression of RARA mRNA (PMID 33819548)
- [Glycochenodeoxycholic Acid co-treated with Deoxycholic Acid co-treated with Chenodeoxycholic Acid co-treated with Glycodeoxycholic Acid co-treated with Glycocholic Acid co-treated with Tartrazine] results in increased expression of RARA mRNA (PMID 33819548)
- [Glycochenodeoxycholic Acid co-treated with Deoxycholic Acid co-treated with Chenodeoxycholic Acid co-treated with Glycodeoxycholic Acid co-treated with Glycocholic Acid] results in increased expression of RARA mRNA (PMID 33819548)
- [Glycochenodeoxycholic Acid co-treated with Deoxycholic Acid co-treated with Chenodeoxycholic Acid co-treated with Glycodeoxycholic Acid co-treated with Glycocholic Acid co-treated with 6-hydroxy-5-((p- sulfophenyl)azo)-2-naphthalenesulfonic acid disodium salt] results in increased expression of RASD1 mRNA (PMID 33819548)
- [Glycochenodeoxycholic Acid co-treated with Deoxycholic Acid co-treated with Chenodeoxycholic Acid co-treated with Glycodeoxycholic Acid co-treated with Glycocholic Acid co-treated with Acetaminophen] results in increased expression of RASD1 mRNA (PMID 33819548)
- [Glycochenodeoxycholic Acid co-treated with Deoxycholic Acid co-treated with Chenodeoxycholic Acid co-treated with Glycodeoxycholic Acid co-treated with Glycocholic Acid co-treated with Tartrazine] results in increased expression of RASD1 mRNA (PMID 33819548)
- [6-hydroxy-5-((p- sulfophenyl)azo)-2-naphthalenesulfonic acid disodium salt co-treated with Glycochenodeoxycholic Acid co-treated with Deoxycholic Acid co-treated with Chenodeoxycholic Acid co-treated with Glycodeoxycholic Acid co-treated with Glycocholic Acid] results in increased expression of RASGRP1 mRNA (PMID 34589561)
- [Glycochenodeoxycholic Acid co-treated with Deoxycholic Acid co-treated with Chenodeoxycholic Acid co-treated with Glycodeoxycholic Acid co-treated with Glycocholic Acid co-treated with 6-hydroxy-5-((p- sulfophenyl)azo)-2-naphthalenesulfonic acid disodium salt] results in decreased expression of RDH16 mRNA (PMID 33819548)
- [Glycochenodeoxycholic Acid co-treated with Deoxycholic Acid co-treated with Chenodeoxycholic Acid co-treated with Glycodeoxycholic Acid co-treated with Glycocholic Acid co-treated with Acetaminophen] results in decreased expression of RDH16 mRNA (PMID 33819548)
- [Glycochenodeoxycholic Acid co-treated with Deoxycholic Acid co-treated with Chenodeoxycholic Acid co-treated with Glycodeoxycholic Acid co-treated with Glycocholic Acid co-treated with Cyclosporine] results in decreased expression of RDH16 mRNA (PMID 33819548)
- [Glycochenodeoxycholic Acid co-treated with Deoxycholic Acid co-treated with Chenodeoxycholic Acid co-treated with Glycodeoxycholic Acid co-treated with Glycocholic Acid co-treated with nefazodone] results in decreased expression of RDH16 mRNA (PMID 33819548)
- [Glycochenodeoxycholic Acid co-treated with Deoxycholic Acid co-treated with Chenodeoxycholic Acid co-treated with Glycodeoxycholic Acid co-treated with Glycocholic Acid co-treated with Tartrazine] results in decreased expression of RDH16 mRNA (PMID 33819548)
- [Glycochenodeoxycholic Acid co-treated with Deoxycholic Acid co-treated with Chenodeoxycholic Acid co-treated with Glycodeoxycholic Acid co-treated with Glycocholic Acid co-treated with Acetaminophen] results in decreased expression of REEP5 mRNA (PMID 33819548)
- [Glycochenodeoxycholic Acid co-treated with Deoxycholic Acid co-treated with Chenodeoxycholic Acid co-treated with Glycodeoxycholic Acid co-treated with Glycocholic Acid co-treated with Atazanavir Sulfate] results in decreased expression of REEP5 mRNA (PMID 33819548)
- [Glycochenodeoxycholic Acid co-treated with Deoxycholic Acid co-treated with Chenodeoxycholic Acid co-treated with Glycodeoxycholic Acid co-treated with Glycocholic Acid co-treated with Cyclosporine] results in decreased expression of REEP5 mRNA (PMID 33819548)
- [Glycochenodeoxycholic Acid co-treated with Deoxycholic Acid co-treated with Chenodeoxycholic Acid co-treated with Glycodeoxycholic Acid co-treated with Glycocholic Acid co-treated with nefazodone] results in decreased expression of REEP5 mRNA (PMID 33819548)
- [Atazanavir Sulfate co-treated with Glycochenodeoxycholic Acid co-treated with Deoxycholic Acid co-treated with Chenodeoxycholic Acid co-treated with Glycodeoxycholic Acid co-treated with Glycocholic Acid] results in increased expression of RIPK1 mRNA (PMID 32152650)
- [Cyclosporine co-treated with Glycochenodeoxycholic Acid co-treated with Deoxycholic Acid co-treated with Chenodeoxycholic Acid co-treated with Glycodeoxycholic Acid co-treated with Glycocholic Acid] results in increased expression of RIPK1 mRNA (PMID 32152650)
- [nefazodone co-treated with Glycochenodeoxycholic Acid co-treated with Deoxycholic Acid co-treated with Chenodeoxycholic Acid co-treated with Glycodeoxycholic Acid co-treated with Glycocholic Acid] results in increased expression of RIPK1 mRNA (PMID 32152650)
- [Cyclosporine co-treated with Glycochenodeoxycholic Acid co-treated with Deoxycholic Acid co-treated with Chenodeoxycholic Acid co-treated with Glycodeoxycholic Acid co-treated with Glycocholic Acid] results in increased expression of RRAS2 mRNA (PMID 32152650)
- [nefazodone co-treated with Glycochenodeoxycholic Acid co-treated with Deoxycholic Acid co-treated with Chenodeoxycholic Acid co-treated with Glycodeoxycholic Acid co-treated with Glycocholic Acid] results in increased expression of RRAS2 mRNA (PMID 32152650)
- [6-hydroxy-5-((p- sulfophenyl)azo)-2-naphthalenesulfonic acid disodium salt co-treated with Glycochenodeoxycholic Acid co-treated with Deoxycholic Acid co-treated with Chenodeoxycholic Acid co-treated with Glycodeoxycholic Acid co-treated with Glycocholic Acid] results in decreased expression of RRM2 mRNA (PMID 34589561)
- [Triclosan co-treated with Glycochenodeoxycholic Acid co-treated with Deoxycholic Acid co-treated with Chenodeoxycholic Acid co-treated with Glycodeoxycholic Acid co-treated with Glycocholic Acid] results in increased expression of RSAD2 mRNA (PMID 34589561)
- [6-hydroxy-5-((p- sulfophenyl)azo)-2-naphthalenesulfonic acid disodium salt co-treated with Glycochenodeoxycholic Acid co-treated with Deoxycholic Acid co-treated with Chenodeoxycholic Acid co-treated with Glycodeoxycholic Acid co-treated with Glycocholic Acid] results in increased expression of RTP3 mRNA (PMID 34589561)
- [Glycochenodeoxycholic Acid co-treated with Deoxycholic Acid co-treated with Chenodeoxycholic Acid co-treated with Glycodeoxycholic Acid co-treated with Glycocholic Acid] results in increased expression of RTP3 mRNA (PMID 34589561)
- [Cyclosporine co-treated with Glycochenodeoxycholic Acid co-treated with Deoxycholic Acid co-treated with Chenodeoxycholic Acid co-treated with Glycodeoxycholic Acid co-treated with Glycocholic Acid] results in decreased expression of SCARB1 mRNA (PMID 32152650)
- [nefazodone co-treated with Glycochenodeoxycholic Acid co-treated with Deoxycholic Acid co-treated with Chenodeoxycholic Acid co-treated with Glycodeoxycholic Acid co-treated with Glycocholic Acid] results in decreased expression of SCARB1 mRNA (PMID 32152650)
- [Glycochenodeoxycholic Acid co-treated with Deoxycholic Acid co-treated with Chenodeoxycholic Acid co-treated with Glycodeoxycholic Acid co-treated with Glycocholic Acid co-treated with Acetaminophen] results in decreased expression of SCD mRNA (PMID 33819548)
- [Glycochenodeoxycholic Acid co-treated with Deoxycholic Acid co-treated with Chenodeoxycholic Acid co-treated with Glycodeoxycholic Acid co-treated with Glycocholic Acid co-treated with Cyclosporine] results in decreased expression of SCD mRNA (PMID 33819548)
- [Glycochenodeoxycholic Acid co-treated with Deoxycholic Acid co-treated with Chenodeoxycholic Acid co-treated with Glycodeoxycholic Acid co-treated with Glycocholic Acid co-treated with nefazodone] results in decreased expression of SCD mRNA (PMID 33819548)
- [Glycochenodeoxycholic Acid co-treated with Deoxycholic Acid co-treated with Chenodeoxycholic Acid co-treated with Glycodeoxycholic Acid co-treated with Glycocholic Acid co-treated with Acetaminophen] results in decreased expression of SCP2 mRNA (PMID 33819548)
- [Glycochenodeoxycholic Acid co-treated with Deoxycholic Acid co-treated with Chenodeoxycholic Acid co-treated with Glycodeoxycholic Acid co-treated with Glycocholic Acid co-treated with Atazanavir Sulfate] results in decreased expression of SCP2 mRNA (PMID 33819548)
- [Glycochenodeoxycholic Acid co-treated with Deoxycholic Acid co-treated with Chenodeoxycholic Acid co-treated with Glycodeoxycholic Acid co-treated with Glycocholic Acid co-treated with Cyclosporine] results in decreased expression of SCP2 mRNA (PMID 33819548)
- [Glycochenodeoxycholic Acid co-treated with Deoxycholic Acid co-treated with Chenodeoxycholic Acid co-treated with Glycodeoxycholic Acid co-treated with Glycocholic Acid co-treated with nefazodone] results in decreased expression of SCP2 mRNA (PMID 33819548)
